quavonlimab
Type: antibody

Targets:
cytotoxic T-lymphocyte-associated protein 4 (CD152) [CTLA4] (antibody, binding, selective; pKd 8.4; human; PMID 33276076)
cytotoxic T-lymphocyte-associated protein 4 (CD152) [CTLA4] (antibody, binding, selective; pKd 9.9; human; PMID 33276076)